Equation: festuclavine + NAD(+) = 6,8-dimethyl-6,7-didehydroergoline + NADH + H(+)
Left side:
- festuclavine [festuclavine(1+)]: CHEBI:65045; formula C16H21N2, charge 1; SMILES C[C@@H]1C[C@@H]2c3cccc4[nH]cc(c34)C[C@H]2[NH+](C)C1
- NAD(+) [NAD(1−)]: CHEBI:57540; formula C21H26N7O14P2, charge -1; SMILES NC(=O)c1ccc[n+]([C@@H]2O[C@H](COP(=O)([O-])OP(=O)([O-])OC[C@H]3O[C@@H](n4cnc5c(N)ncnc54)[C@H](O)[C@@H]3O)[C@@H](O)[C@H]2O)c1
Right side:
- 6,8-dimethyl-6,7-didehydroergoline [6,8-dimethyl-6,7-didehydroergolin-6-ium]: CHEBI:65034; formula C16H19N2, charge 1; SMILES CC1C=[N+](C)[C@@H]2Cc3c[nH]c4cccc(c34)[C@H]2C1
- NADH [NADH(2−)]: CHEBI:57945; formula C21H27N7O14P2, charge -2; SMILES NC(=O)C1=CN([C@@H]2O[C@H](COP(=O)([O-])OP(=O)([O-])OC[C@H]3O[C@@H](n4cnc5c(N)ncnc54)[C@H](O)[C@@H]3O)[C@@H](O)[C@H]2O)C=CC1
- H(+) [hydron]: CHEBI:15378; formula H, charge 1; SMILES [H+]
Reaction SMILES (left to right): [H][C@@]12C/C3=C/NC4=C3C(=CC=C4)[C@@]1([H])C[C@@H](C)C[NH+]2C.NC(=O)C1=CC=C[N+]([C@@H]2O[C@H](COP(=O)([O-])OP(=O)([O-])OC[C@H]3O[C@@H](N4C=NC5=C4N=CN=C5N)[C@H](O)[C@@H]3O)[C@@H](O)[C@H]2O)=C1>>[H][C@@]12C/C3=C/NC4=C3C(=CC=C4)[C@@]1([H])CC(C)C=[N+]2C.NC(=O)C1=CN([C@@H]2O[C@H](COP(=O)([O-])OP(=O)([O-])OC[C@H]3O[C@@H](N4C=NC5=C4N=CN=C5N)[C@H](O)[C@@H]3O)[C@@H](O)[C@H]2O)C=CC1.[H+]
Status: approved, chemically balanced.

Enzymes curated in Swiss-Prot (3 proteins, 2 organisms):
- Aspergillus fumigatus (strain ATCC MYA-4609 / CBS 101355 / FGSC A1100 / Af293) (Neosartorya fumigata): easG (Q4WZ69; experimental; PMID:20526482)
- Penicillium roqueforti (strain FM164): ifgF2 (W6Q1E9; by similarity); ifgF1 (W6QRI9; by similarity)

Literature: PMID:20526482

Enzyme classification: EC 1.5.1.44, festuclavine dehydrogenase
Cross-references: MetaCyc RXN-13478; KEGG R10163
Rhea entry RHEA:34055.
